Pyrene degradation pathway (EAWAG Biocatalysis/Biodegradation Database)

Pyrene is a four-ringed polycyclic aromatic hydrocarbon (PAH). Although not a carcinogen, pyrene is a byproduct of the manufactured gas process and other incomplete combustion processes. Pyrene is present at thousands of sites throughout the United States and pyrene has been shown to be involved in the bacterial cometabolism of the potent carcinogen benzo[a]pyrene (Boonchan et al., 2000), whose metabolism is shown elsewhere on this site. The biodegradation of benzo[a]pyrene is known to proceed through substituted pyrene intermediates (e.g., Schneider et al., 1996). Pyrene can be biodegraded by bacteria and fungi through initial dioxygenase (bacteria) and monooxygenase (bacteria and fungi) reactions.
The following is a text-format Pyrene pathway map. Organisms which can initiate the pathway are given, but other organisms may also carry out later steps. Follow the links for more information on compounds or reactions.
|------------------------------| |---------------------------------------------------------------------|
Organisms known to start this pathway: Mycobacterium vanbaalenii PYR-1.

Reactions in order from the starting compound:
1. pyrene dioxygenase (EC 1.14.12.-): Pyrene (c1cc2ccc3cccc4ccc(c1)c2c34) + 2H+ + 2e- + O2 => cis-4,5-Dihydroxy-4,5-dihydropyrene (O[C@H]1[C@@H](O)c2cccc3ccc4cccc1c4c23); rule bt0367: vic-unsubstituted Aromatic to vic-Dihydrodihydroxyaromatic; reference: Rehmann K, Noll HP, Steinberg CE, Kettrup AA. Chemosphere (1998) 36(14): 2977-92.
2. pyrene 4,5-monooxygenase (EC 1.14.-.-): Pyrene (c1cc2ccc3cccc4ccc(c1)c2c34) + O2 + 2H+ + 2e- => Pyrene-4,5-oxide (O1C2C1c1cccc3ccc4cccc2c4c13) + H2O; reference: Bezalel L, Hadar Y, Fu PP, Freeman JP, Cerniglia CE. Appl Environ Microbiol (1996) 62(7): 2554-2559.
3. pyrene 1,2-monooxygenase (EC 1.14.-.-): Pyrene (c1cc2ccc3cccc4ccc(c1)c2c34) + O2 + 2H+ + 2e- => Pyrene-1,2-oxide (O1C2C=C3C=Cc4cccc5ccc(C12)c3c45) + H2O; reference: Wunder T, Marr J, Kremer S, Sterner O, Anke H. Arch Microbiol (1997) 167(5): 310-6.
4. 1,2-dihydroxy-1,2-dihydronaphthalene dehydrogenase (EC 1.3.1.29): cis-4,5-Dihydroxy-4,5-dihydropyrene (O[C@H]1[C@@H](O)c2cccc3ccc4cccc1c4c23) + NAD+ => 4,5-Dihydroxypyrene (Oc1c(O)c2cccc3ccc4cccc1c4c23) + NADH + H+; rule bt0255: vic-Dihydrodihydroxyaromatic to vic-Dihydroxyaromatic; reference: Jouanneau Y, Meyer C. Appl Environ Microbiol (2006) 72(7): 4726-34.
5. pyrene-4,5-epoxide hydrolase (EC 3.3.2.-): Pyrene-4,5-oxide (O1C2C1c1cccc3ccc4cccc2c4c13) + H2O => trans-4,5-Dihydroxy-4,5-dihydropyrene (O[C@@H]1[C@@H](O)c2cccc3ccc4cccc1c4c23); reference: Vila J, Lopez Z, Sabate J, Minguillon C, Solanas AM, Grifoll M. Appl Environ Microbiol (2001) 67(12): 5497-505.
6. no enzyme named: Pyrene-1,2-oxide (O1C2C=C3C=Cc4cccc5ccc(C12)c3c45) => 2-Hydroxypyrene (Oc1cc2ccc3cccc4ccc(c1)c2c34); reference: Harford-Cross CF, Carmichael AB, Allan FK, England PA, Rouch DA, Wong LL. Protein Eng (2000) 13(2): 121-8.
7. no enzyme named: Pyrene-1,2-oxide (O1C2C=C3C=Cc4cccc5ccc(C12)c3c45) => 1-Hydroxypyrene (Oc1ccc2ccc3cccc4ccc1c2c34); rule bt0257: Cyclic 1,2-epoxide to 1-Hydroxyaromatic; reference: Wunder T, Marr J, Kremer S, Sterner O, Anke H. Arch Microbiol (1997) 167(5): 310-6.
8. 4,5-dihydroxypyrene dioxygenase (EC 1.13.11.-): 4,5-Dihydroxypyrene (Oc1c(O)c2cccc3ccc4cccc1c4c23) + O2 => Phenanthrene-4,5-dicarboxylate ([O-]C(=O)c1cccc2ccc3cccc(C([O-])=O)c3c12) + 2H+; rule bt0254: vic-Dihydroxyaromatic to intradiol ring cleavage; reference: Vila J, Lopez Z, Sabate J, Minguillon C, Solanas AM, Grifoll M. Appl Environ Microbiol (2001) 67(12): 5497-505.
9. no enzyme named: 4,5-Dihydroxypyrene (Oc1c(O)c2cccc3ccc4cccc1c4c23) => Pyrene-4,5-dione (O=c1c2cccc3ccc4cccc(c4c23)c1=O) + 2H+ + 2e-; reference: Kazunga C, Aitken MD. Appl Environ Microbiol (2000) 66(5): 1917-22.
10. 1-hydroxypyrene 6,7-monooxygenase (EC 1.14.-.-): 1-Hydroxypyrene (Oc1ccc2ccc3cccc4ccc1c2c34) + O2 + 2H+ + 2e- => 1-Hydroxypyrene-6,7-oxide (Oc1ccc2ccc3C4OC4C=C4C=Cc1c2c34) + H2O; reference: Wunder T, Marr J, Kremer S, Sterner O, Anke H. Arch Microbiol (1997) 167(5): 310-6.
11. 1-hydroxypyrene 7,8-monooxygenase (EC 1.14.-.-): 1-Hydroxypyrene (Oc1ccc2ccc3cccc4ccc1c2c34) + O2 + 2H+ + 2e- => 1-Hydroxypyrene-7,8-oxide (Oc1ccc2C=CC3=CC4OC4c4ccc1c2c34) + H2O; reference: Wunder T, Marr J, Kremer S, Sterner O, Anke H. Arch Microbiol (1997) 167(5): 310-6.
12. 1-hydroxypyrene sulfotransferase (EC 2.8.2.-): 1-Hydroxypyrene (Oc1ccc2ccc3cccc4ccc1c2c34) + XSO3- => 1-Pyrenylsulfate ([O-]S(=O)(=O)Oc1ccc2ccc3cccc4ccc1c2c34) + HX; reference: Wunder T, Marr J, Kremer S, Sterner O, Anke H. Arch Microbiol (1997) 167(5): 310-6.
13. 1-hydroxypyrene methyltransferase (EC 2.1.1.-): 1-Hydroxypyrene (Oc1ccc2ccc3cccc4ccc1c2c34) + XCH3 => 1-Methoxypyrene (COc1ccc2ccc3cccc4ccc1c2c34) + HX; reference: Wunder T, Marr J, Kremer S, Sterner O, Anke H. Arch Microbiol (1997) 167(5): 310-6.
14. phenanthrene-4,5-dicarboxylate decarboxylase (EC 4.1.1.-): Phenanthrene-4,5-dicarboxylate ([O-]C(=O)c1cccc2ccc3cccc(C([O-])=O)c3c12) + H+ => Phenanthrene-4-carboxylate ([O-]C(=O)c1cccc2ccc3ccccc3c12) + CO2; rule bt0349: Aromatic dicarboxylate to Aromatic carboxylate + CO2; reference: Vila J, Lopez Z, Sabate J, Minguillon C, Solanas AM, Grifoll M. Appl Environ Microbiol (2001) 67(12): 5497-505.
15. no enzyme named: 1-Hydroxypyrene-6,7-oxide (Oc1ccc2ccc3C4OC4C=C4C=Cc1c2c34) => 1,6-Dihydroxypyrene (Oc1ccc2ccc3c(O)ccc4ccc1c2c34); rule bt0257: Cyclic 1,2-epoxide to 1-Hydroxyaromatic; reference: Wunder T, Marr J, Kremer S, Sterner O, Anke H. Arch Microbiol (1997) 167(5): 310-6.
16. no enzyme named: 1-Hydroxypyrene-7,8-oxide (Oc1ccc2C=CC3=CC4OC4c4ccc1c2c34) => 1,8-Dihydroxypyrene (Oc1ccc2ccc3ccc(O)c4ccc1c2c34); rule bt0257: Cyclic 1,2-epoxide to 1-Hydroxyaromatic; reference: Wunder T, Marr J, Kremer S, Sterner O, Anke H. Arch Microbiol (1997) 167(5): 310-6.
17. 1-methoxypyrene 6,7-monooxygenase (EC 1.14.-.-): 1-Methoxypyrene (COc1ccc2ccc3cccc4ccc1c2c34) + O2 + 2H+ + 2e- => 1-Methoxypyrene-6,7-oxide (COc1ccc2ccc3C4OC4C=C4C=Cc1c2c34) + H2O; reference: Wunder T, Marr J, Kremer S, Sterner O, Anke H. Arch Microbiol (1997) 167(5): 310-6.
18. phenanthrene-4-carboxylate dioxygenase (EC 1.14.12.-): Phenanthrene-4-carboxylate ([O-]C(=O)c1cccc2ccc3ccccc3c12) + O2 + NADH + H+ => cis-3,4-Phenanthrenedihydrodiol-4-carboxylate (O[C@H]1C=Cc2ccc3ccccc3c2[C@]1(O)C([O-])=O) + NAD+; rule bt0368: 1-carboxy-2-unsubstituted Aromatic to 1-Carboxy-1,2-dihydroxy-2-hydroaromatic; reference: Rehmann K, Noll HP, Steinberg CE, Kettrup AA. Chemosphere (1998) 36(14): 2977-92.
19. no enzyme named: 1,6-Dihydroxypyrene (Oc1ccc2ccc3c(O)ccc4ccc1c2c34) => Pyrene-1,6-dione (O=C1C=Cc2ccc3C(=O)C=Cc4ccc1c2c34) + 2H+ + 2e-; reference: Wunder T, Marr J, Kremer S, Sterner O, Anke H. Arch Microbiol (1997) 167(5): 310-6.
20. no enzyme named: 1,8-Dihydroxypyrene (Oc1ccc2ccc3ccc(O)c4ccc1c2c34) => Pyrene-1,8-dione (O=c1ccc2ccc3ccc(=O)c4ccc1c2c34) + 2H+ + 2e-; reference: Wunder T, Marr J, Kremer S, Sterner O, Anke H. Arch Microbiol (1997) 167(5): 310-6.
21. no enzyme named: 1-Methoxypyrene-6,7-oxide (COc1ccc2ccc3C4OC4C=C4C=Cc1c2c34) => 1-Hydroxy-6-methoxypyrene (COc1ccc2ccc3c(O)ccc4ccc1c2c34); rule bt0257: Cyclic 1,2-epoxide to 1-Hydroxyaromatic; reference: Wunder T, Marr J, Kremer S, Sterner O, Anke H. Arch Microbiol (1997) 167(5): 310-6.
22. cis-3,4-phenanthrenedihydrodiol-4-carboxylate dehydrogenase (EC 1.3.-.-): cis-3,4-Phenanthrenedihydrodiol-4-carboxylate (O[C@H]1C=Cc2ccc3ccccc3c2[C@]1(O)C([O-])=O) => 3,4-Dihydroxyphenanthrene (Oc1ccc2ccc3ccccc3c2c1O) + H+ + 2e- + CO2; rule bt0056: 1-Carboxy-1,2-dihydroxy-2-hydrobenzenoid to Catechol derivative; reference: Rehmann K, Noll HP, Steinberg CE, Kettrup AA. Chemosphere (1998) 36(14): 2977-92.
23. 1-hydroxy-6-methoxypyrene methyltransferase (EC 2.1.1.-): 1-Hydroxy-6-methoxypyrene (COc1ccc2ccc3c(O)ccc4ccc1c2c34) + XCH3 => 1,6-Dimethoxypyrene (COc1ccc2ccc3c(OC)ccc4ccc1c2c34) + HX; reference: Wunder T, Marr J, Kremer S, Sterner O, Anke H. Arch Microbiol (1997) 167(5): 310-6.

Text map:
           Pyrene                            Pyrene                        Pyrene
  Mycobacterium flavescens            Mycobacterium sp. AP1        Aspergillus niger SK 9317
 Mycobacterium spp. AP1, KR2,    Mycobacterium vanbaalenii PYR-1  Penicillium glabrum TW 9424
      6PY1 and RJGII-135               Pleurotus ostreatus          Cunninghamella elegans
Mycobacterium vanbaalenii PYR-1                 |                    Trametes versicolor
    Pseudomonas stutzeri P16                    |                         and others
      Bacillus cereus P21                       |                             |
          and others                            |                             |
              |                                 | pyrene 4,5-                 | pyrene 1,2-
              |                                 | monooxygenase               | monooxygenase
              | pyrene                          |                             |
              | dioxygenase                     v                             v
              |                          Pyrene-4,5-oxide             Pyrene-1,2-oxide
              v                                 |                     |              |
     cis-4,5-Dihydroxy-                         |                     |              |
     4,5-dihydropyrene                          |                     |              | rapid
              |                                 | pyrene-4,5-         |              | isomerization
              |                                 | epoxide             |              | (non-
              |                                 | hydrolase           |              | enzymatic)
              |                                 |                     |              |
              | 1,2-dihydroxy-                  |                     |              v
              | 1,2-dihydro-                    v                     |       2-Hydroxypyrene
              | naphthalene            trans-4,5-Dihydroxy-           |
              | dehydrogenase           4,5-dihydropyrene             | rapid
              |                                                       | isomerization
              |                                                       | (non-
              |                                                       | enzymatic)
              v                                                       |
         4,5-Dihydroxy- --------------->Pyrene-4,5-dione              |
           pyrene        autooxidation                                |
              |         (non-enzymatic)                               v
              |                             +--------------- 1-Hydroxypyrene ----------------+
              |                             |                |               |               |
              | 4,5-dihydroxy-              |                |               |               |
              | pyrene                      | 1-hydroxy-     | 1-hydroxy-    | 1-hydroxy-    | 1-hydroxy-
              | dioxygenase                 | pyrene         | pyrene        | pyrene        | pyrene
              |                             | 6,7-mono-      | 7,8-mono-     | methyl        | sulfo-
              |                             | oxygenase      | oxygenase     | transferase   | transferase
              |                             |                |               |               |
              |                             v                v               v               v
              v                        1-Hydroxy-       1-Hydroxy-      1-Methoxy-       1-Pyrenyl-
        Phenanthrene-                    pyrene-          pyrene-         pyrene          sulfate
      4,5-dicarboxylate                 6,7-oxide        7,8-oxide           |
              |                             |                |               |
              |                             | rapid          | rapid         | [1-methoxy-
              | phenanthrene-               | isomerization  | isomerization | pyrene
              | 4,5-dicarboxylate           | (non-          | (non-         | 6,7-mono-
              | decarboxylase               | enzymatic)     | enzymatic)    | oxygenase]
              |                             |                |               |
              v                             v                v               v
        Phenanthrene-                1,6-Dihydroxy-    1,8-Dihydroxy-   [1-Methoxy-
        4-carboxylate                    pyrene           pyrene           pyrene-
              |                             |                |           6,7-oxide]
              |                             | auto-          | auto-         |
              | phenanthrene                | oxidation      | oxidation     | [rapid
              | 4-carboxylate               | (non-          | (non-         | isomerization
              | dioxygenase                 | enzymatic)     | enzymatic)    | (non-
              |                             |                |               | enzymatic)]
              v                             v                v               v
    cis-3,4-Phenanthrene                 Pyrene-          Pyrene-      [1-Hydroxy-
        dihydrodiol-                    1,6-dione        1,8-dione    6-methoxypyrene]
        4-carboxylate                                                        |
              |                                                              |
              | cis-3,4-phenanthrene                                         | [1-hydroxy-
              | dihydrodiol-                                                 | 6-methoxy-
              | 4-carboxylate                                                | pyrene methyl
              | dehydrogenase                                                | transferase]
              |                                                              |
              v                                                              v
        3,4-Dihydroxy-                                                1,6-Dimethoxy-
         phenanthrene                                                     pyrene
              |
              |
              |
              |
              v
   to the Phenanthrene Pathway